Signaling in neutrophils to induce NETosis
Transforming Growth Factor-β-Activated Kinase 1 Is Required for Human FcγRIIIb-Induced Neutrophil Extracellular Trap Formation. Omar Rafael Alemán, et al. Front Immunol. 2016;7:277. PMC4947870, F9

Model for signaling in neutrophils to induce NETosis. In human neutrophils, cross-linking FcγRIIIb leads to activation of spleen tyrosine kinase (Syk) and transforming growth factor-β-activated kinase 1 (TAK1). TAK1 is then required for activation of ERK kinase (MEK) and extracellular signal-regulated kinase (ERK). Activated ERK contributes to the formation of neutrophil extracellular traps (NETs). Phorbol 12-myristate 13-acetate (PMA) can directly activate protein kinase C (PKC), which in turn leads to activation of the MEK/ERK pathway. These kinases finally promote NET formation. FcγRIIIb-induced NET formation also depends on PKC (). Thus, TAK1 might also be able to activate PKC (dashed arrow), but this remains to be demonstrated. Transforming growth factor-β (TGF-β) is a potent activator of TAK1. However, this activation does not seem to have any effect of NET formation induced by PMA or FcγRIIIb.

Text mining of the figure suggests these Homo sapiens genes: PRKCA, SPINK5, SYK, PRKD3, TGFB1, PRKCB, PRKCD, NR2C2, PRKCE, TGFB2, MAPK1, PRKCI, MAPK3, MAP2K1, TGFB3, PRKCH, PRKCQ, MAP2K2, PRKCG, PRKCZ
